Organism: Lactobacillus acidophilus (strain ATCC 700396 / NCK56 / N2 / NCFM)

Member: Glucose-6-phosphate isomerase, gene pgi (LBA0752), UniProt Q5FL04, EC 5.3.1.9
  alpha-D-glucose 6-phosphate = beta-D-fructose 6-phosphate [RHEA:11816]
  Location: Cytoplasm
  Evidence for the pathway: by sequence model
Member: Triosephosphate isomerase, gene tpiA (LBA0700), UniProt Q5FL49, EC 5.3.1.1
  D-glyceraldehyde 3-phosphate = dihydroxyacetone phosphate [RHEA:18585]
  Location: Cytoplasm
  Evidence for the pathway: by sequence model

Pathway: gluconeogenesis (carbohydrate biosynthesis) in Lactobacillus acidophilus (strain ATCC 700396 / NCK56 / N2 / NCFM).
